# Ache
Organism: Mus musculus
Protein name: Acetylcholinesterase

Ligands in cell-cell communication lists:
1. Acetylcholine: listed by MEBOCOST; metabolite enzyme
2. Ach (made or released through Chat+Slc18a3): listed by NeuronChatDB; Neurotransmitter
3. App (Amyloid-beta precursor protein): listed by Ding 2016